Reaction: NADH + (2R)-2-hydroxy-3-oxosuccinic acid = (R)-glycerate + CO2 + NAD(+)
Mass and charge balanced.
Compounds:
- NADH (MNXM10; chebi:57945), C21H27N7O14P2, charge -2, SMILES NC(=O)C1=CN([C@@H]2O[C@H](COP(=O)([O-])OP(=O)([O-])OC[C@H]3O[C@@H](N4C=NC5=C4N=CN=C5N)[C@H](O)[C@@H]3O)[C@@H](O)[C@H]2O)C=CC1
- (2R)-2-hydroxy-3-oxosuccinic acid (MNXM1369022; chebi:49012), C4H4O6, charge 0, SMILES O=C(O)C(=O)[C@@H](O)C(=O)O
- (R)-glycerate (MNXM1136254; chebi:16659), C3H5O4, charge -1, SMILES O=C([O-])[C@H](O)CO
- CO2 (MNXM13; chebi:16526), CO2, charge 0, SMILES O=C=O
- NAD(+) (MNXM8; chebi:57540), C21H26N7O14P2, charge -1, SMILES NC(=O)C1=CC=C[N+]([C@@H]2O[C@H](COP(=O)([O-])OP(=O)([O-])OC[C@H]3O[C@@H](N4C=NC5=C4N=CN=C5N)[C@H](O)[C@@H]3O)[C@@H](O)[C@H]2O)=C1

The same reaction in each source database:
- MetaCyc: D-glycerate + CO2 + NAD+ <= (3R)-oxaloglycolate + NADH + 2 H+

Names: oxaloglycolate reductase (decarboxylating)
EC numbers: 1.1.1.92 (oxaloglycolate reductase (decarboxylating))
Source identifiers: MetaCyc 1.1.1.92-RXN
MetaNetX MNXR196445
